Class: enzyme

Members:
- OTU deubiquitinase, ubiquitin aldehyde binding 1: OTUB1 (OTU deubiquitinase, ubiquitin aldehyde binding 1)

Target family: C65: Otubains